MNXR150776: fumigaclavine A dimethylallyltransferase

Reaction: fumigaclavine C (MNXM1100639) + diphosphate (MNXM11) = fumigaclavine A (MNXM1100968) + dimethylallyl diphosphate (MNXM132)
Mass and charge balanced.
Compounds:
- fumigaclavine C (MNXM1100639; chebi:67147), C23H31N2O2, charge 1, SMILES C=CC(C)(C)C1=C2C[C@@H]3[C@@H](C4=C2C(=CC=C4)N1)[C@@H](OC(C)=O)[C@@H](C)C[NH+]3C
- diphosphate (MNXM11; chebi:33019), HO7P2, charge -3, SMILES [H]OP(=O)([O-])OP(=O)([O-])[O-]
- fumigaclavine A (MNXM1100968; chebi:67145), C18H23N2O2, charge 1, SMILES CC(=O)O[C@@H]1[C@@H]2C3=C4C(=CNC4=CC=C3)C[C@H]2[NH+](C)C[C@@H]1C
- dimethylallyl diphosphate (MNXM132; chebi:57623), C5H9O7P2, charge -3, SMILES CC(C)=CCOP(=O)([O-])OP(=O)([O-])[O-]
EC numbers: 2.5.1.100 (fumigaclavine A dimethylallyltransferase)

The same reaction in each source database:
- MetaCyc RXN-11367: fumigaclavine A + prenyl diphosphate => fumigaclavine C + diphosphate
- Rhea 34263: fumigaclavine A + dimethylallyl diphosphate = fumigaclavine C + diphosphate
- ModelSEED rxn46335: DMAPP + (2R,3S,4S,7R)-3-(acetyloxy)-4,6-dimethyl-6,11-diazatetracyclo[7.6.1.02,7.012,16]hexadeca-1(16),9,12,14-tetraen-6-ium = PPi + H+ + (2R,3S,4S,7R)-3-(acetyloxy)-4,6-dimethyl-10-(2-methylbut-3-en-2-yl)-6,11-diazatetracyclo[7.6.1.02,7.012,16]hexadeca-1(16),9,12,14-tetraen-6-ium
